MNXR105635: Y+LAT2 Utilized transport

Reaction: L-alanine [side 1] + L-proline [side 2] + Na(+) [side 1] = L-alanine [side 2] + L-proline [side 1] + Na(+) [side 2]
Mass and charge balanced. Transport between compartments.
Compounds:
- L-alanine (MNXM1105732; chebi:57972), C3H7NO2, charge 0, SMILES C[C@H]([NH3+])C(=O)[O-]
- L-proline (MNXM114; chebi:60039), C5H9NO2, charge 0, SMILES O=C([O-])[C@@H]1CCC[NH2+]1
- Na(+) (MNXM27; chebi:29101), Na, charge 1, SMILES [Na+]

The same reaction in each source database:
- BiGG r1696 (Y+LAT2 Utilized transport): L-Alanine [cytosol] + Sodium [cytosol] + L-Proline [extracellular] = L-Proline [cytosol] + L-Alanine [extracellular] + Sodium [extracellular]
- VMH r1696: Sodium [extracellular] + L-alanine [extracellular] + L-proline [cytosol] => Sodium [cytosol] + L-alanine [cytosol] + L-proline [extracellular]
